Ferric pyrophosphate citrate Drug Metabolism (PW132286)

Organism: Homo sapiens
Category: Metabolic

Proteins
Solute carrier organic anion transporter family member 1B1 (SLCO1B1, Q9Y6L6)

Compounds and other labels in the diagram
Citrate; Liver; Pyrophosphate

Summary
Ferric pyrophosphate citrate is a drug that is not metabolized by the human body as determined by current research and biotransformer analysis. Ferric pyrophosphate citrate passes through the liver and is then excreted from the body mainly through the kidney.

References
PMID 29126136